Mesalamine
Homo, Comparative Toxicogenomics Database, MeSH D019804

Mesalamine results in decreased expression of mRNA:
- TNF (PMID 10743803)
